A compound

## Properties
  Formula: C2H4Cl2O2
  Exact mass: 129.9588
  Mol weight: 130.958

## Reactions
  2,2-Dichloroacetaldehyde + H2O <=> this compound (R07095)

## Pathways
  Metabolism of xenobiotics by cytochrome P450 (map00980)

Name of this compound: 2,2-Dichloro-1,1-ethanediol
KEGG compound C14860

## Cross-references
  CAS: 16086-14-9
  PubChem: 17395858
  ChEBI: 34213
  NIKKAJI: J286.813J
